Pseudoecgonine
KEGG compound C12449

Properties
Formula: C9H15NO3
Exact mass: 185.1052
Mol weight: 185.22

Reactions
Ecgonine <=> Pseudoecgonine (R06730, EC 5.1.-.-)
Pseudoecgonine + ATP + CoA <=> Pseudoecgonyl-CoA + AMP (R06731, EC 6.2.1.-)

Pathways
Tropane, piperidine and pyridine alkaloid biosynthesis (map00960)

Classification
Phytochemical compounds > Alkaloids > Alkaloids derived from ornithine > Tropane alkaloids

Cross-references
PubChem: 582839
ChEBI: 32072
J-GLOBAL: J122.031D
